MNXR205156: reaction in the MetaNetX namespace

Reaction: 1-Acylglycerol-3P-Ld-Pe-Pool (MNXM1563658) + ADP (MNXM40333) = 1-Acylglycerol-Ld-Pe-Pool (MNXM1563682) + ATP (MNXM3)
Not balanced or not checked.
Compounds:
- 1-Acylglycerol-3P-Ld-Pe-Pool (MNXM1563658; vmhM:HC02039), C4H8O7P*, charge 0, SMILES [*]C(=O)OC[C@@H](O)COP(=O)(O)O
- ADP (MNXM40333; chebi:456216), C10H12N5O10P2, charge -3, SMILES NC1=NC=NC2=C1N=CN2[C@@H]1O[C@H](COP(=O)([O-])OP(=O)([O-])[O-])[C@@H](O)[C@H]1O
- 1-Acylglycerol-Ld-Pe-Pool (MNXM1563682; vmhM:HC02073), C4H7O4*, charge 0, SMILES [*]C(=O)OCC(O)CO
- ATP (MNXM3; chebi:30616), C10H12N5O13P3, charge -4, SMILES NC1=NC=NC2=C1N=CN2[C@@H]1O[C@H](COP(=O)([O-])OP(=O)([O-])OP(=O)([O-])[O-])[C@@H](O)[C@H]1O

The same reaction in each source database:
- VMH HMR_0675: ATP + 1-Acylglycerol-Ld-Pe-Pool => h + ADP + 1-Acylglycerol-3P-Ld-Pe-Pool
